Organism: Homo sapiens

Steps in order:

Reaction 1: p-S90-BMAL1:p-T451,T461-CLOCK binds NAMPT gene
As inferred from mouse, the BMAL1:CLOCK (ARNTL:CLOCK) heterodimer binds an E-box element in the promoter of the NAMPT gene and enhances transcription.
Reaction: p-S90-BMAL1:p-T451,T461-CLOCK + NAMPT gene => p-S90-BMAL1:p-T451,T461-CLOCK:NAMPT gene
Takes place in: nucleoplasm
Where:
  p-S90-BMAL1:p-T451,T461-CLOCK = complex of p-S90-BMAL1, p-T451,T461-CLOCK
  p-S90-BMAL1: with O-phospho-L-serine at 90
  p-T451,T461-CLOCK: with O-phospho-L-threonine at 451, O-phospho-L-threonine at 461
  p-S90-BMAL1:p-T451,T461-CLOCK:NAMPT gene = complex of p-S90-BMAL1:p-T451,T461-CLOCK, NAMPT gene
Follows, from another pathway: p-S90-BMAL1:p-T451,T461-CLOCK translocates from the cytosol to the nucleus
Next: step 2

Reaction 2: Expression of NAMPT (NamPRT, PBEF, Visfatin)
The NAMPT (NamPRT) gene is transcribed to yield mRNA and the mRNA is translated to yield protein. As inferred from mouse, the BMAL1:CLOCK (ARNTL:CLOCK) heterodimer enhances transcription of NAMPT.
As inferred from mouse, the BMAL1:CLOCK (ARNTL:CLOCK) heterodimer binds an E-box element in the promoter of the NAMPT gene and enhances transcription.
Reaction: NAMPT gene [nucleoplasm] => NAMPT [cytosol]
Activators (+): p-S90-BMAL1:p-T451,T461-CLOCK:NAMPT gene [nucleoplasm]
PMID: 11241162
Leads on, in another pathway, to: NAMPT transfers PRIB to NAM to form NAMN

Reaction 3: p-S90-BMAL1:p-T451,T461-CLOCK binds PPARA gene
As inferred from mouse, BMAL1:CLOCK (ARNTL:CLOCK) heterodimers bind E-boxes in the second intron of the PPARA gene and activate transcription of PPARA.
Reaction: p-S90-BMAL1:p-T451,T461-CLOCK + PPARA gene => p-S90-BMAL1:p-T451,T461-CLOCK:PPARA gene
Takes place in: nucleoplasm
Where:
  p-S90-BMAL1:p-T451,T461-CLOCK:PPARA gene = complex of p-S90-BMAL1:p-T451,T461-CLOCK, PPARA gene
PMID: 15500444
Follows, from another pathway: p-S90-BMAL1:p-T451,T461-CLOCK translocates from the cytosol to the nucleus
Next: step 4

Reaction 4: Expression of PPARA
The PPARA gene is transcribed to yield mRNA and the mRNA is translated to yield protein. As inferred from mouse, BMAL1:CLOCK (ARNTL:CLOCK) heterodimers bind E-box elements in the second intron of the PPARA gene and activate transcription of PPARA.
Reaction: PPARA gene => PPARA
Takes place in: nucleoplasm
Activators (+): p-S90-BMAL1:p-T451,T461-CLOCK:PPARA gene | PPARA:RXRA Coactivator complex
Where:
  PPARA:RXRA Coactivator complex = complex of Activated PPARA:RXRA, TBL1X, TBL1XR1, Coactivators of PPARalpha
  Activated PPARA:RXRA = complex of PPARA:fatty acid (Activated PPARA), RXRA, Peroxisome Proliferator Receptor Element (PPRE)
  PPARA:fatty acid (Activated PPARA) = complex of Ligands of PPARA, PPARA
  Ligands of PPARA = any of ALA, AA, EPA, LINA, Palm
  ALA = alpha-linolenic acid
  AA = arachidonate
  EPA = all-cis-5,8,11,14,17-icosapentaenoate
  LINA = linoleic acid
  Palm = hexadecanoate
  Coactivators of PPARalpha = any of CREBBP, CARM1, MED1, NCOA1, NCOA2, NCOA6, HELZ2, SMARCD3, TGS1, CHD9, BIL
  BIL = bilirubin(2-)
PMID: 7981125, 19710929
Follows, from another pathway: Fatty acid ligands activate PPARA
Leads on, in another pathway, to: PPARA binds RXRA

Reaction 5: p-S90-BMAL1:p-T451,T461-CLOCK binds CCRN4L (NOCTURNIN) gene
The phosphorylated BMAL1:CLOCK (ARNTL:CLOCK) heterodimer binds an E-box element in the promoter of the NOCTURNIN gene and activates transcription of NOCTURNIN. NPAS2 is predicted to act redundantly with CLOCK.
Reaction: CCRN4L gene (NOCT) + p-S90-BMAL1:p-T451,T461-CLOCK => p-S90-BMAL1:p-T451,T461-CLOCK:CCRN4L gene
Takes place in: nucleoplasm
Where:
  p-S90-BMAL1:p-T451,T461-CLOCK:CCRN4L gene = complex of CCRN4L gene (NOCT), p-S90-BMAL1:p-T451,T461-CLOCK
PMID: 18587630
Follows, from another pathway: p-S90-BMAL1:p-T451,T461-CLOCK translocates from the cytosol to the nucleus
Next: step 6

Reaction 6: Expression of CCRN4L (NOCTURNIN)
The NOCTURNIN gene is transcribed to yield mRNA and the mRNA is translated to yield protein. The NOCTURNIN gene shows circadian expression because the BMAL1:CLOCK (ARNTL:CLOCK) heterodimer binds an E-box element in the NOCTURNIN promoter and activates transcription.
The phosphorylated BMAL1:CLOCK (ARNTL:CLOCK) heterodimer binds an E-box element in the promoter of the NOCTURNIN gene and activates transcription of NOCTURNIN. NPAS2 is predicted to act redundantly with CLOCK.
Reaction: CCRN4L gene (NOCT) => CCRN4L (NOCT)
Takes place in: nucleoplasm
Activators (+): p-S90-BMAL1:p-T451,T461-CLOCK:CCRN4L gene
PMID: 18587630

Reaction 7: p-S90-BMAL1:p-T451,T461-CLOCK binds BHLHE40 gene
BMAL1:CLOCK (ARNTL:CLOCK) heterodimers bind E-boxes in the promoter of the DEC1 (BHLHE40, BHLHB2) gene and activate transcription of DEC1.
Reaction: p-S90-BMAL1:p-T451,T461-CLOCK + BHLHE40 gene => p-S90-BMAL1:p-T451,T461-CLOCK:BHLHE40 gene
Takes place in: nucleoplasm
Where:
  p-S90-BMAL1:p-T451,T461-CLOCK:BHLHE40 gene = complex of p-S90-BMAL1:p-T451,T461-CLOCK, BHLHE40 gene
PMID: 14672706
Follows, from another pathway: p-S90-BMAL1:p-T451,T461-CLOCK translocates from the cytosol to the nucleus
Next: step 8

Reaction 8: Expression of DEC1 (BHLHE40, BHLHB2)
The DEC1 (BHLHE40, BHLHB2) gene is transcribed to yield mRNA and the mRNA is translated to yield protein. The DEC1 gene contains E-box elements in its promoter which bind the phosphorylated BMAL1:CLOCK (ARNTL:CLOCK) heterodimer and confer circadian rhythm on its expression.
Reaction: BHLHE40 gene => BHLHE40
Takes place in: nucleoplasm
Activators (+): p-S90-BMAL1:p-T451,T461-CLOCK:BHLHE40 gene
Inhibitors (-): DEC1 dimer
Where:
  DEC1 dimer = complex of 2 BHLHE40
PMID: 14672706, 15560782

Reaction 9: p-S90-BMAL1:p-T451,T461-CLOCK binds KLF15 gene
The BMAL1:CLOCK heterodimer binds E-boxes in the promoter of the KLF15 gene and activates transcription (inferred from mouse homologs). KLF15 then regulates cardiac ion-channel expression and QT-interval duration (inferred from mouse homologs).
Reaction: p-S90-BMAL1:p-T451,T461-CLOCK + KLF15 gene => p-S90-BMAL1:p-T451,T461-CLOCK:KLF15 gene
Takes place in: nucleoplasm
Where:
  p-S90-BMAL1:p-T451,T461-CLOCK:KLF15 gene = complex of p-S90-BMAL1:p-T451,T461-CLOCK, KLF15 gene
Follows, from another pathway: p-S90-BMAL1:p-T451,T461-CLOCK translocates from the cytosol to the nucleus
Next: step 10

Reaction 10: Expression of KLF15
The KLF15 gene is transcribed to yield mRNA and the mRNA is translated to yield protein. Transcription of KLF15 exhibits a circadian rhythm due to regulation by BMAL1:CLOCK (inferred from mouse homologs).
Reaction: KLF15 gene => KLF15
Takes place in: nucleoplasm
Activators (+): p-S90-BMAL1:p-T451,T461-CLOCK:KLF15 gene

Reaction 11: p-S90-BMAL1:p-T451,T461-CLOCK binds AVP gene
As inferred from mouse, phosphorylated BMAL1:CLOCK (ARNTL:CLOCK) heterodimers bind an E-box enhancer in the AVP promoter and activate transcription of AVP.
Reaction: p-S90-BMAL1:p-T451,T461-CLOCK + AVP gene => p-S90-BMAL1:p-T451,T461-CLOCK:AVP gene
Takes place in: nucleoplasm
Where:
  p-S90-BMAL1:p-T451,T461-CLOCK:AVP gene = complex of p-S90-BMAL1:p-T451,T461-CLOCK, AVP gene
PMID: 12130638
Follows, from another pathway: p-S90-BMAL1:p-T451,T461-CLOCK translocates from the cytosol to the nucleus
Next: step 12

Reaction 12: Expression of AVP
The AVP gene is transcribed to yield mRNA and the mRNA is translated to yield protein. As inferred from mouse, BMAL1:CLOCK (ARNTL:CLOCK) heterodimers bind an E-box enhancer in the promoter of the AVP gene and activate transcription of AVP.
Reaction: AVP gene [nucleoplasm] => AVP(20-28) [extracellular region]
Activators (+): p-S90-BMAL1:p-T451,T461-CLOCK:AVP gene [nucleoplasm]
PMID: 2991279

Reaction 13: p-S90-BMAL1:p-T451,T461-CLOCK binds SERPINE1 gene
The phosphorylated BMAL1:CLOCK (ARNTL) heterodimer binds an E-box in the promoter of the PAI-1 gene and activate transcription of PAI-1. NPAS2 is predicted to act redundantly with CLOCK.
Reaction: p-S90-BMAL1:p-T451,T461-CLOCK + SERPINE1 gene => p-S90-BMAL1:p-T451,T461-CLOCK:SERPINE1 gene
Takes place in: nucleoplasm
Where:
  p-S90-BMAL1:p-T451,T461-CLOCK:SERPINE1 gene = complex of p-S90-BMAL1:p-T451,T461-CLOCK, SERPINE1 gene
PMID: 12738229, 16857194, 12406875
Follows, from another pathway: p-S90-BMAL1:p-T451,T461-CLOCK translocates from the cytosol to the nucleus
Next: step 14

Reaction 14: Expression of SERPINE1 (PAI-1)
The PAI-1 gene is transcribed to yield mRNA and the mRNA is translated to yield protein. The PAI-1 gene shows circadian expression due to direct transcriptional activation by the BMAL1:CLOCK (ARNTL:CLOCK) heterodimer and the BMAL2:CLOCK (CLIF:CLOCK, ARNTL2:CLOCK) heterodimer.
The phosphorylated BMAL1:CLOCK (ARNTL) heterodimer binds an E-box in the promoter of the PAI-1 gene and activate transcription of PAI-1. NPAS2 is predicted to act redundantly with CLOCK.
BMAL2 (ARNTL2, CLIF) forms a heterodimer with CLOCK, binds E-boxes in the PAI-1 promoter and activates transcription of the PAI-1 gene. BMAL2 shows constitutive rather than circadian expression.
Reaction: SERPINE1 gene [nucleoplasm] => SERPINE1 [extracellular region]
Activators (+): BMAL2:CLOCK [nucleoplasm] | p-S90-BMAL1:p-T451,T461-CLOCK:SERPINE1 gene [nucleoplasm]
Where:
  BMAL2:CLOCK = complex of CLIF (BMAL2), CLOCK
PMID: 12738229, 16857194, 11018023, 12406875

Reaction 15: p-S90-BMAL1:p-T451,T461-CLOCK binds BHLHE41 (DEC2) gene
As inferred from mouse, the BMAL1:CLOCK (ARNTL:CLOCK) heterodimer binds E-box elements in the promoter of the DEC2 (BHLHE41, BHLHB3) gene and activates transcription of DEC2.
Reaction: p-S90-BMAL1:p-T451,T461-CLOCK + BHLHE41 gene => p-S90-BMAL1:p-T451,T461-CLOCK:BHLHE41 gene
Takes place in: nucleoplasm
Where:
  p-S90-BMAL1:p-T451,T461-CLOCK:BHLHE41 gene = complex of p-S90-BMAL1:p-T451,T461-CLOCK, BHLHE41 gene
Follows, from another pathway: p-S90-BMAL1:p-T451,T461-CLOCK translocates from the cytosol to the nucleus
Next: step 16

Reaction 16: Expression of DEC2 (BHLHE41, BHLHB3)
The DEC2 (BHLHE41, BHLHB3) gene is transcribed to yield mRNA and the mRNA is translated to yield protein. As inferred from mouse, the BMAL1:CLOCK (ARNTL:CLOCK) heterodimer binds E-box elements in the DEC2 promoter and activates transcription of DEC2.
Reaction: BHLHE41 gene => BHLHE41
Takes place in: nucleoplasm
Activators (+): p-S90-BMAL1:p-T451,T461-CLOCK:BHLHE41 gene
Inhibitors (-): DEC1 dimer
PMID: 11162494, 12624110

Reaction 17: p-S90-BMAL1:p-T451,T461-CLOCK,NPAS2 binds F7 gene
Activation of FACTOR VII expression by phosphorylated BMAL1:CLOCK (ARNTL:CLOCK) is inferred from mouse. NPAS2 is predicted to act redundantly with CLOCK.
Reaction: p-S90-BMAL1:p-T451,T461-CLOCK,p-NPAS2 + F7 gene => p-S90-BMAL1:p-T451,T461-CLOCK,NPAS2:F7 gene
Takes place in: nucleoplasm
Where:
  p-S90-BMAL1:p-T451,T461-CLOCK,p-NPAS2 = complex of p-S90-BMAL1, p-T451,T461-CLOCK,p-NPAS2
  p-T451,T461-CLOCK,p-NPAS2 = any of p-T451,T461-CLOCK, p-NPAS2
  p-NPAS2: with O-phospho-L-threonine
  p-S90-BMAL1:p-T451,T461-CLOCK,NPAS2:F7 gene = complex of p-S90-BMAL1:p-T451,T461-CLOCK,p-NPAS2, F7 gene
Follows, from another pathway: p-S90-BMAL1:p-T451,T461-CLOCK translocates from the cytosol to the nucleus
Next: step 18

Reaction 18: Expression of FACTOR VII (F7)
The FACTOR VII (F7) gene is transcribed to yield mRNA and the mRNA is translated to yield protein. In mouse the promoter of the F7 gene contains an E-box which binds the Bmal1:Clock (Arntl:Clock) heterodimer and the Bmal1:Npas2 (Arntl:Npas2) heterodimer, conferring circadian expression on Factor VII mRNA and protein.
Activation of FACTOR VII expression by phosphorylated BMAL1:CLOCK (ARNTL:CLOCK) is inferred from mouse. NPAS2 is predicted to act redundantly with CLOCK.
Reaction: F7 gene [nucleoplasm] => F7(21-466) [endoplasmic reticulum lumen]
Activators (+): p-S90-BMAL1:p-T451,T461-CLOCK,NPAS2:F7 gene [nucleoplasm]
PMID: 8618898
Leads on, in another pathway, to: GGCX gamma-carboxylates F7(21-466) (pro-factor VII)

Genes (26): AVP, BHLHE40, BHLHE41, BMAL1, BMAL2, CARM1, CHD9, CLOCK, CREBBP, F7, HELZ2, KLF15, MED1, NAMPT, NCOA1, NCOA2, NCOA6, NOCT, NPAS2, PPARA, RXRA, SERPINE1, SMARCD3, TBL1X, TBL1XR1, TGS1

Name of the pathway: BMAL1:CLOCK,NPAS2 activates circadian expression
Reactome R-HSA-1368108

Parent pathway: Circadian clock

As inferred from mouse, BMAL1:CLOCK (ARNTL:CLOCK) and BMAL1:NPAS2 (ARNTL:NPAS2) heterodimers bind to sequence elements (E boxes) in the promoters of target genes and enhance transcription (Gekakis et al. 1998, reviewed in Munoz and Baler 2003).
PMID: 9616112, 12868535